Organism: Renibacterium salmoninarum (strain ATCC 33209 / DSM 20767 / JCM 11484 / NBRC 15589 / NCIMB 2235)

Member: Peroxynitrite isomerase, gene RSal33209_0970, UniProt A9WNI9, EC 5.99.-.-
  peroxynitrite => nitrate [RHEA:63116]
  Cofactors: heme b
  Evidence for the pathway: by sequence model

Pathway: Nitrogen metabolism in Renibacterium salmoninarum (strain ATCC 33209 / DSM 20767 / JCM 11484 / NBRC 15589 / NCIMB 2235).
